Vinblastine Action Pathway (SMP0000436, PW000241)

Organism: Homo sapiens
Category: Drug Action

Reactions:
1. Transport: Vinblastine [Cytoplasm] => Vinblastine [Extracellular Space]; transporter: Multidrug resistance protein 1 (ABCB1), Canalicular multispecific organic anion transporter 1 (ABCC2), Multidrug resistance-associated protein 1 (ABCC1)
2. Vinblastine [Cytosol] + Water [Cytosol] + Adenosine triphosphate [Cytosol] => Vinblastine [Extracellular Space] + Phosphate [Cytosol] + Adenosine diphosphate [Cytosol]; catalysed by Multidrug resistance protein 1 (ABCB1) in Cell Membrane; EC 3.6.3.44
3. Vinblastine [Cytosol] + Water [Cytosol] + Adenosine triphosphate [Cytosol] => Vinblastine [Extracellular Space] + Phosphate [Cytosol] + Adenosine diphosphate [Cytosol]; catalysed by Multidrug resistance-associated protein 1 (ABCC1) in Cell Membrane
4. Vinblastine [Cytosol] + Water [Cytosol] + Adenosine triphosphate [Cytosol] => Vinblastine [Extracellular Space] + Phosphate [Cytosol] + Adenosine diphosphate [Cytosol]; catalysed by RalA-binding protein 1 (RALBP1) in Cell Membrane
5. Vinblastine [Cytosol] + Water [Cytosol] + Adenosine triphosphate [Cytosol] => Vinblastine [Extracellular Space] + Phosphate [Cytosol] + Adenosine diphosphate [Cytosol]; catalysed by Canalicular multispecific organic anion transporter 2 (ABCC3) in Cell Membrane
6. Vinblastine [Cytosol] + Water [Cytosol] + Adenosine triphosphate [Cytosol] => Vinblastine [Extracellular Space] + Phosphate [Cytosol] + Adenosine diphosphate [Cytosol]; catalysed by Multidrug resistance-associated protein 7 (ABCC10) in Cell Membrane
7. Vinblastine [Cytosol] + Water [Cytosol] + Adenosine triphosphate [Cytosol] => Vinblastine [Extracellular Space] + Phosphate [Cytosol] + Adenosine diphosphate [Cytosol]; catalysed by Canalicular multispecific organic anion transporter 1 (ABCC2) in Cell Membrane
8. Vinblastine => Desacetylvinblastine; catalysed by Cytochrome P450 3A4 (CYP3A4); in Cytoplasm

Regulation:
Inhibition (-): Vinblastine [Cytosol]; Vinblastine Inhibition of Tubulin; Tubulin (TUBB1, TUBA1B) [Cytosol]
Activation (+): Vinblastine [Cytosol]; Antigen p53 Induction; Cellular tumor antigen p53 (TP53) [Cytosol]
Activation (+): Vinblastine [Cytosol]; Cyclin-dependent kinase inhibitor 1 (CDKN1A) [Cytosol]; Cyclin-dependent kinase inhibitor 1 induction

Linked pathways:
Vinblastine Inhibition of Tubulin; Antigen p53 Induction; Cyclin-dependent kinase inhibitor 1 induction

Proteins:
Cytochrome P450 3A4 (CYP3A4, P08684); Tubulin alpha-1B chain (TUBA1B, P68363); Canalicular multispecific organic anion transporter 2 (ABCC3, O15438); Tubulin beta-1 chain (TUBB1, Q9H4B7); Cyclin-dependent kinase inhibitor 1 (CDKN1A, P38936); Multidrug resistance-associated protein 1 (ABCC1, P33527); Cellular tumor antigen p53 (TP53, P04637); RalA-binding protein 1 (RALBP1, Q15311); Multidrug resistance-associated protein 7 (ABCC10, Q5T3U5); Canalicular multispecific organic anion transporter 1 (ABCC2, Q92887); Multidrug resistance protein 1 (ABCB1, P08183)

Metabolites:
Adenosine diphosphate; Adenosine triphosphate; Desacetylvinblastine; Phosphate; Vinblastine; Water

Description:
Vinblastine (also named Velban) is a natural alkaloid isolated from the leaves of the Catharanthus roseus (commonly known as the Madagascar periwinkle). Vinblastine are used as chemotherapy medication such as an antimitotic anticancer agent. The mechanism of vinblastine is the inhibition of microtubule dynamics that would cause mitotic arrest and eventual cell death. As a microtubule destabilizing agent, Vinblastine stimulates mitotic spindle destruction and microtubule depolymerization at high concentrations. At lower clinically relevant concentrations, vinblastine can block mitotic progression. Unlike the taxanes, which bind poorly to soluble tubulin, vinblastine can bind both soluble and microtubule-associated tubulin. To be able stabilizing the kinetics of microtule, vinblastine rapidly and reversibly bind to soluble tubulin which can increase the affinity of tublin by the induction of conformational changes of tubulin. Vinblastine binds to β-tubulin subunits at the positive end of microtubules at a region called the _Vinca_-binding domain. Binding between vinblastine and solubale tubulin decreases the rate of microtubule dynamics (lengthening and shortening) and increases the duration of attenuated state of microtubules. Therefore, the proper assembly of the mitotic spindle could be prevented; and the tension at the kinetochores of the chromosomes could be reduced. Subsequently, chromosomes can not progress to the spindle equator at the spindle poles. Progression from metaphase to anaphase is blocked and cells enter a state of mitotic arrest. The cells may then undergo one of several fates. The tetraploid cell may undergo unequal cell division producing aneuploid daughter cells. Alternatively, it may exit the cell cycle without undergoing cell division, a process termed mitotic slippage or adaptation. These cells may continue progressing through the cell cycle as tetraploid cells (Adaptation I), may exit G1 phase and undergo apoptosis or senescence (Adaption II), or may escape to G1 and undergo apoptosis during interphase (Adaptation III). Another possibility is cell death during mitotic arrest. Alternatively, mitotic catastrophe may occur and cause cell death. Vinca alkaloids are also thought to increase apoptosis by increasing concentrations of p53 (cellular tumor antigen p53) and p21 (cyclin-dependent kinase inhibitor 1) and by inhibiting Bcl-2 activity. Increasing concentrations of p53 and p21 lead to changes in protein kinase activity. Phosphorylation of Bcl-2 subsequently inhibits the formation Bcl-2-BAX heterodimers. This results in decreased anti-apoptotic activity. One way in which cells have developed resistance against the vinca alkaloids is by drug efflux. Drug efflux is mediated by a number of multidrug resistant transporters as depicted in this pathway.

References:
PMID 19625502, PMID 7753834, PMID 15057285, PMID 10501907, PMID 8242751, PMID 8242752, PMID 8259214, PMID 4006916, PMID 2946935, PMID 3894933, PMID 11780052